acetaldehyde biosynthesis I

Organisms with evidence: Clostridium acetobutylicum ATCC 824, Corynebacterium glutamicum ATCC 13032, Saccharomyces cerevisiae, Zea mays, Chlamydomonas reinhardtii, Homo sapiens, Cupriavidus pinatubonensis JMP134, Streptococcus mutans, Escherichia coli str. K-12 substr. MG1655, Solanum tuberosum, Lathyrus oleraceus, Nicotiana tabacum, Salmonella enterica subsp. enterica serovar Typhimurium str. LT2
Source: MetaCyc

Identifier: PWY-6333
Synonyms: anoxic acetaldehyde biosynthesis; flooding related acetaldehyde biosynthesis
Pathway class: Acetaldehyde Biosynthesis
Linked pathways: pyruvate -> glycolysis I (from glucose 6-phosphate)
Expected taxonomic range: Viridiplantae

Reaction steps:
1. ethanol + NAD+ <=> acetaldehyde + NADH + H+ (EC 1.1.1.1; ALCOHOL-DEHYDROG-RXN)
   enzyme: alcohol dehydrogenase, gene not recorded
   enzyme: alcohol dehydrogenase [Clostridium acetobutylicum], encoded by adhE (CA_P0162)
   enzyme: ethanol dehydrogenase [Corynebacterium glutamicum], encoded by fadH (Q8NTI8); activated by Zn2+; inhibited by EDTA
   enzyme: alcohol dehydrogenase [Saccharomyces cerevisiae], encoded by ADH5 (YBR145W)
   enzyme: alcohol dehydrogenase [Zea mays], encoded by ADH1 (P00333)
   enzyme: alcohol dehydrogenase [Chlamydomonas reinhardtii], encoded by ADH1 (A8JI07); located in chloroplast
   enzyme: ethanol dehydrogenase [Saccharomyces cerevisiae], encoded by ADH1 (YOL086C), ADH3 (YMR083W), ADH2 (YMR303C)
   enzyme: ethanol:NAD+ oxidoreductase [Homo sapiens], encoded by ADH1B (P00325); inhibited by N-isopropylformamide, a sulfoxide, 4-methylpyrazole
   enzyme: ethanol dehydrogenase, gene not recorded
   enzyme: ethanol dehydrogenase [Ralstonia eutropha], encoded by furX (Q46UZ9)
   enzyme: NAD-dependent alcohol dehydrogenase [Streptococcus mutans], encoded by adhE (P72480)
   enzyme: ethanol dehydrogenase [Escherichia coli], encoded by adhE (b1241); cofactors: Fe2+; activated by 3-pyridinecarboxaldehyde adenine dinucleotide, NAD+, a thiol; inhibited by AMP, ADP-D-ribose, AMP (competitive), guaiacol, benzaldehyde (competitive); located in cytosol
   enzyme: alcohol dehydrogenase [Solanum tuberosum], encoded by ADH1 (P14673)
   enzyme: ethanol dehydrogenase [Escherichia coli], encoded by adhP (b1478); inhibited by 4-methylpyrazole (noncompetitive), pyrazole (noncompetitive); located in cytosol
   enzyme: alcohol dehydrogenase, gene not recorded; inhibited by pyrazole
   enzyme: alcohol dehydrogenase [Pisum sativum], encoded by adh (P12886)
   enzyme: alcohol dehydrogenase [Nicotiana tabacum], encoded by ADH2 (Q6IVK8)
   enzyme: alcohol dehydrogenase [Salmonella enterica], encoded by eutG

Genes (11): adhE, fadH, ADH5, ADH1, ADH1B, ADH3, furX, adhP, adh, ADH2, eutG
